Inhibiting the Hexosamine Biosynthetic Pathway Lowers O-GlcNAcylation Levels and Sensitizes Cancer to Environmental Stress
Inhibiting the Hexosamine Biosynthetic Pathway Lowers O-GlcNAcylation Levels and Sensitizes Cancer to Environmental Stress. Lisa A. Walter, et al. Biochemistry. ;59(34):3169-3179. PMC7231633, F1

The hexosamine biosynthetic pathway and O-GlcNAcylation. A percentage of the glucose taken into a cell is converted to the donor sugar UDP-GlcNAc by the hexosamine biosynthetic pathway (HBP), where it can be used for the O-GlcNAc modification of intracellular proteins. This type of glycosylation is particularly sensitive to changes in UDP-GlcNAc concentration.

Candidate Homo sapiens genes, from OCR of the figure and alias matching: GFPT1, GFPT2, GLYAT, IGFBP7, UAP1, AZU1, HDLBP, SLBP, STAM2, HEBP1
